Betaine biosynthesis via choline pathway in Staphylococcus aureus (strain MW2)

Class: Amine and polyamine biosynthesis

Sub-pathway: betaine aldehyde from choline (cytochrome c reductase route)
Step 1 of 1: Oxygen-dependent choline dehydrogenase, gene betA (MW2531), UniProt Q8NUM0, EC 1.1.99.1, 1.2.1.8
  choline + A = betaine aldehyde + AH2 [RHEA:17433]
  betaine aldehyde + NAD(+) + H2O = glycine betaine + NADH + 2 H(+) [RHEA:15305]
  Cofactors: FAD
  Evidence for the pathway: by sequence model
